CTF1 (cardiotrophin 1)
Homo sapiens, CollecTRI2

Regulator class: other regulator or complex
Content: signed links from curated resources and from text mining of abstracts (ExTRI2); counts in brackets are statements of an increase or a decrease

Repressed targets (2):
- GCH1 (GTP cyclohydrolase 1): SIGNOR (0 up, 3 down); PMID 12859689
- TH (tyrosine hydroxylase): SIGNOR (0 up, 3 down); PMID 12859689
